Ortholog: calcium uptake protein 1, mitochondrial
KEGG ortholog K22827
Symbol: MICU1

Genes in model organisms:
- Homo sapiens (human): MICU1
- Drosophila melanogaster (fruit fly): MICU1, CG4704
- Caenorhabditis elegans (nematode): micu-1
- Arabidopsis thaliana (thale cress): AT4G32060
- Rattus norvegicus (rat): Micu1
- Oryza sativa japonica (Japanese rice): 4329968, 4336319
